EC 4.1.1.85: 3-dehydro-L-gulonate-6-phosphate decarboxylase (BRENDA)
Reaction: 3-dehydro-L-gulonate 6-phosphate + H+ = L-xylulose 5-phosphate + CO2
Class: Lyases > Carbon-carbon lyases > Carboxy-lyases
Synonyms: 3-keto-L-gulonate 6-phosphate decarboxylase, KGPDC, More, SgaH, SgbH, UlaD
BRENDA pathways: ascorbate metabolism
KEGG pathways: Ascorbate and aldarate metabolism; Microbial metabolism in diverse environments; Pentose and glucuronate interconversions
MetaCyc pathways: L-ascorbate degradation I (bacterial, anaerobic); L-ascorbate degradation II (bacterial, aerobic)

Wise, E.; Yew, W.S.; Babbitt, P.C.; Gerlt, J.A.; Rayment, I. Homologous (beta/alpha)8-barrel enzymes that catalyze unrelated reactions: orotidine 5'-monophosphate decarboxylase and 3-keto-L-gulonate 6-phosphate decarboxylase (2002), Biochemistry, 41, 3861-3869.
Organisms: Escherichia coli
Protein: ulaD (P39304) (gene ulaD)
Reaction and mechanism: 3-dehydro-L-gulonate 6-phosphate + H+ = L-xylulose 5-phosphate + CO2 (formation and stabilization of an enediolate anion intermediate is part of reaction mechanism, mechanism overview, the active site is located at the dimer interface, structure-function relationship, overview)
Natural substrates and products: 3-dehydro-L-gulonate 6-phosphate + H+ -> L-xylulose 5-phosphate + CO2
Metals and ions: Mg2+ (dependent on, binding structure involving Glu33 and Asp62, overview)
Inhibitors (-): L-gulonate 6-phosphate (binding structure involving Glu33 and Asp62 and Mg2+)
Subunits: dimer ((beta/alpha)8-barrel enzyme, the active site is located at the dimer interface)
Crystal structure: purified recombinant wild-type and selenomethionine-labeled enzymes, free or complexed with inhibitor L-gulonate 6-phosphate, 15 mg/ml protein in 50 mM HEPES, pH 7.5, 5 mM MgCl2, 100 mM NaCl, room temperature, micro-batch method, 0.01 ml protein solution mixed with equal volume of crystallization solution containing 18% monomethyl PEG 5000, 50 mM NaH2PO4, 50 mM K2HPO4, and 50 mM Bis-Tris propane, pH 7.0, with or without 20 mM inhibitor L-gulonate 6-phosphate, crystals appear a few days after microseeding, growing for 1 week, X-ray diffraction structure determination and analysis at 2.0 A resolution
Cloning: gene ulaD, expression as His-tagged protein in strain BL21(DE3), and as selenomethionine-labeled enzyme
Purification: recombinant His-tagged UlaD from strain BL21(DE3), the His-tag is removed by thrombin
Names used: 3-keto-L-gulonate 6-phosphate decarboxylase; KGPDC; the enzyme belongs to the orotidine 5'-monophosphate decarboxylase OMPDC suprafamily, overview

Wise, E.L.; Yew, W.S.; Gerlt, J.A.; Rayment, I. Structural evidence for a 1,2-enediolate intermediate in the reaction catalyzed by 3-keto-L-gulonate 6-phosphate decarboxylase, a member of the orotidine 5'-monophosphate decarboxylase suprafamily (2003), Biochemistry, 42, 12133-12142.
Organisms: Escherichia coli
Protein: ulaD (P39304)
Reaction and mechanism: 3-dehydro-L-gulonate 6-phosphate + H+ = L-xylulose 5-phosphate + CO2 (active site structure, substrate binding structure, formation of a cis-1,2-enediolate anion intermediate, intermediate structure and reaction mechanism involving residues Lys64, Asp67, and His136, overview)
Natural substrates and products: 3-dehydro-L-gulonate 6-phosphate + H+ -> L-xylulose 5-phosphate + CO2
Substrates and products: 3-dehydro-L-gulonate 6-phosphate + H+ -> L-xylulose 5-phosphate + CO2 (substrate binding structure)
Metals and ions: Mg2+ (dependent on)
Inhibitors (-): L-xylitol 5-phosphate (binding structure)
Crystal structure: purified recombinant enzyme complexed with L-gulonate 6-phosphate, L-threonohydroxamate 4-phosphate, and L-xylitol 5-phosphate, analogues of the substrate, enediolate intermediate, and product, as well as with the product L-xylulose 5-phosphate, 15 mg/ml protein in 50 mM HEPES, pH 7.5, 5 mM MgCl2, 100 mM NaCl, micro-batch method, 0.01 ml protein solution mixed with equal volume of crystallization solution containing 16% monomethyl PEG 5000, 100 mM Bis-Tris propane, pH 7.0, and 5 mM MgCl2, with 25 mM ligand, X-ray diffraction structure determination and analysis at 1.2, 1.8, 1.7, and 1.8 A resolution, respectively
Names used: 3-keto-L-gulonate 6-phosphate decarboxylase; KGPDC; the enzyme belongs to the orotidine 5'-monophosphate decarboxylase OMPDC suprafamily, overview

Yew, W.S.; Wise, E.L.; Rayment, I.; Gerlt, J.A. Evolution of enzymatic activities in the orotidine 5'-monophosphate decarboxylase suprafamily: mechanistic evidence for a proton relay system in the active site of 3-keto-L-gulonate 6-phosphate decarboxylase (2004), Biochemistry, 43, 6427-6437.
Organisms: Escherichia coli K-12
Reaction and mechanism: 3-dehydro-L-gulonate 6-phosphate + H+ = L-xylulose 5-phosphate + CO2 (catalytic mechanism, formation and Mg2+-stabilization of an cis-1,2-enediolate anion intermediate, important residues for the stereospecific exchange of the pro-1S hydrogen are Lys64, Asp67, Glu112, Arg139, and Lys64, the latter stabilizes the intermediate via hydrogen bonds to O1 and O2 of the intermediate involving conserved active site residue Asp67, His136 takes part in hydrogen exchange with solvent of the 1-hydroxymethylene group of the product, overview)
Natural substrates and products: 3-dehydro-L-gulonate 6-phosphate + H+ -> L-xylulose 5-phosphate + CO2 (step in the catabolic pathway of L-ascorbate utilization)
Substrates and products: 3-dehydro-L-gulonate 6-phosphate + H+ -> L-xylulose 5-phosphate + CO2 (stereochemistry)
Metals and ions: Mg2+ (dependent on)
KM: analysis of kinetics and activity of the mutant enzymes, overview; 0.15 mM for 3-dehydro-L-gulonate 6-phosphate (pH 7.5, 25°C, recombinant mutant E112Q/H136A); 0.22 mM for 3-dehydro-L-gulonate 6-phosphate (pH 7.5, 25°C, recombinant mutant E112Q/H136A/R139V); 0.27 mM for 3-dehydro-L-gulonate 6-phosphate (pH 7.5, 25°C, recombinant mutant D67A/H136A); 0.3 mM for 3-dehydro-L-gulonate 6-phosphate (pH 7.5, 25°C, recombinant mutants K64R and D67N/H136A); 0.31 mM for 3-dehydro-L-gulonate 6-phosphate (pH 7.5, 25°C, recombinant mutant E112Q); 0.34 mM for 3-dehydro-L-gulonate 6-phosphate (pH 7.5, 25°C, recombinant mutant E112A); 0.36 mM for 3-dehydro-L-gulonate 6-phosphate (pH 7.5, 25°C, recombinant mutant R139V); 0.37 mM for 3-dehydro-L-gulonate 6-phosphate (pH 7.5, 25°C, recombinant mutant H136N); 0.41 mM for 3-dehydro-L-gulonate 6-phosphate (pH 7.5, 25°C, recombinant mutant D67N); 0.44 mM for 3-dehydro-L-gulonate 6-phosphate (pH 7.5, 25°C, recombinant mutant K64R/H136A); 0.5 mM for 3-dehydro-L-gulonate 6-phosphate (pH 7.5, 25°C, recombinant mutant D67A); 0.51 mM for 3-dehydro-L-gulonate 6-phosphate (pH 7.5, 25°C, recombinant mutant K64A); 0.52 mM for 3-dehydro-L-gulonate 6-phosphate (pH 7.5, 25°C, recombinant mutant H136Q); 0.55 mM for 3-dehydro-L-gulonate 6-phosphate (pH 7.5, 25°C, recombinant mutant K64A/E112Q/H136A); 0.58 mM for 3-dehydro-L-gulonate 6-phosphate (pH 7.5, 25°C, recombinant mutant K64A/H136A); 0.65 mM for 3-dehydro-L-gulonate 6-phosphate (pH 7.5, 25°C, recombinant mutant E112A/H136A); 0.67 mM for 3-dehydro-L-gulonate 6-phosphate (pH 7.5, 25°C, recombinant wild-type enzyme); 0.7 mM for 3-dehydro-L-gulonate 6-phosphate (pH 7.5, 25°C, recombinant mutant H136A); 0.77 mM for 3-dehydro-L-gulonate 6-phosphate (pH 7.5, 25°C, recombinant mutant E112A/H136A/R139V); 0.9 mM for 3-dehydro-L-gulonate 6-phosphate (pH 7.5, 25°C, recombinant mutant K64A/R139V); 1.4 mM for 3-dehydro-L-gulonate 6-phosphate (pH 7.5, 25°C, recombinant mutants H136A/R139V and K64A/E112A/H136A/R139V)
kcat: 0.19 s-1 for 3-dehydro-L-gulonate 6-phosphate (pH 7.5, 25°C, recombinant mutant D67A/H136A); 0.2 s-1 for 3-dehydro-L-gulonate 6-phosphate (pH 7.5, 25°C, recombinant mutant E112Q/H136A/R139V); 0.21 s-1 for 3-dehydro-L-gulonate 6-phosphate (pH 7.5, 25°C, recombinant mutant E112A/H136A/R139V); 0.23 s-1 for 3-dehydro-L-gulonate 6-phosphate (pH 7.5, 25°C, recombinant mutant E112Q/H136A); 0.26 s-1 for 3-dehydro-L-gulonate 6-phosphate (pH 7.5, 25°C, recombinant mutant K64A/E112A/H136A/R139V); 0.3 s-1 for 3-dehydro-L-gulonate 6-phosphate (pH 7.5, 25°C, recombinant mutant E112A); 0.45 s-1 for 3-dehydro-L-gulonate 6-phosphate (pH 7.5, 25°C, recombinant mutant E112A/H136A); 0.75 s-1 for 3-dehydro-L-gulonate 6-phosphate (pH 7.5, 25°C, recombinant mutant K64A/H136A); 1.1 s-1 for 3-dehydro-L-gulonate 6-phosphate (pH 7.5, 25°C, recombinant mutant D67N); 1.2 s-1 for 3-dehydro-L-gulonate 6-phosphate (pH 7.5, 25°C, recombinant mutant K64A/R139V); 1.3 s-1 for 3-dehydro-L-gulonate 6-phosphate (pH 7.5, 25°C, recombinant mutant D67N/H136A); 1.4 s-1 for 3-dehydro-L-gulonate 6-phosphate (pH 7.5, 25°C, recombinant mutant H136Q); 2.4 s-1 for 3-dehydro-L-gulonate 6-phosphate (pH 7.5, 25°C, recombinant mutants D67A and H136A); 2.9 s-1 for 3-dehydro-L-gulonate 6-phosphate (pH 7.5, 25°C, recombinant mutant K64A/E112Q/H136A); 4 s-1 for 3-dehydro-L-gulonate 6-phosphate (pH 7.5, 25°C, recombinant mutant E112Q); 4.2 s-1 for 3-dehydro-L-gulonate 6-phosphate (pH 7.5, 25°C, recombinant mutant K64R/H136A); 4.3 s-1 for 3-dehydro-L-gulonate 6-phosphate (pH 7.5, 25°C, recombinant mutant H136N); 8.3 s-1 for 3-dehydro-L-gulonate 6-phosphate (pH 7.5, 25°C, recombinant mutant K64A); 8.9 s-1 for 3-dehydro-L-gulonate 6-phosphate (pH 7.5, 25°C, recombinant mutant R139V); 9.2 s-1 for 3-dehydro-L-gulonate 6-phosphate (pH 7.5, 25°C, recombinant mutant H136A/R139V); 17 s-1 for 3-dehydro-L-gulonate 6-phosphate (pH 7.5, 25°C, recombinant mutant K64R); 51 s-1 for 3-dehydro-L-gulonate 6-phosphate (pH 7.5, 25°C, recombinant wild-type enzyme)
Variants: D67A (site-directed mutagenesis, reduced activity compared to the wild-type enzyme); D67A/H136A (site-directed mutagenesis, highly reduced activity compared to the wild-type enzyme); D67N (site-directed mutagenesis, reduced activity compared to the wild-type enzyme); D67N/H136A (site-directed mutagenesis, reduced activity compared to the wild-type enzyme); E112A (site-directed mutagenesis, highly reduced activity compared to the wild-type enzyme); E112A/H136A (site-directed mutagenesis, highly reduced activity compared to the wild-type enzyme); E112A/H136A/R139V (site-directed mutagenesis, highly reduced activity compared to the wild-type enzyme); E112Q (site-directed mutagenesis, reduced activity compared to the wild-type enzyme); E112Q/H136A (site-directed mutagenesis, reduced activity compared to the wild-type enzyme); E112Q/H136A/R139V (site-directed mutagenesis, highly reduced activity compared to the wild-type enzyme); E33K (site-directed mutagenesis, inactive mutant); H136A (site-directed mutagenesis, reduced activity compared to the wild-type enzyme); H136A/R139V (site-directed mutagenesis, reduced activity compared to the wild-type enzyme); H136N (site-directed mutagenesis, reduced activity compared to the wild-type enzyme); H136Q (site-directed mutagenesis, reduced activity compared to the wild-type enzyme); K64A (site-directed mutagenesis, reduced activity compared to the wild-type enzyme); K64A/E112A/H136A/R139V (site-directed mutagenesis, highly reduced activity compared to the wild-type enzyme); K64A/E112Q/H136A (site-directed mutagenesis, reduced activity compared to the wild-type enzyme); K64A/H136A (site-directed mutagenesis, reduced activity compared to the wild-type enzyme); K64A/R139V (site-directed mutagenesis, reduced activity compared to the wild-type enzyme); K64R (site-directed mutagenesis, slightly reduced activity compared to the wild-type enzyme); K64R/H136A (site-directed mutagenesis, reduced activity compared to the wild-type enzyme); R139V (site-directed mutagenesis, slightly reduced activity compared to the wild-type enzyme)
Subunits: dimer ((beta/alpha)8-barrel enzyme)
pH optimum: 7.5 (assay at)
Temperature optimum: 25 °C (assay at)
Cloning: expression of N-terminally His10-tagged wild-type and mutant enzymes in enzyme-deficient strain BLR(DE3)
Names used: 3-keto-L-gulonate 6-phosphate decarboxylase; KGPDC; the enzyme belongs to the orotidine 5'-monophosphate decarboxylase OMPDC suprafamily

Wise, E.L.; Yew, W.S.; Gerlt, J.A.; Rayment, I. Evolution of enzymatic activities in the orotidine 5'-monophosphate decarboxylase suprafamily: crystallographic evidence for a proton relay system in the active site of 3-keto-L-gulonate 6-phosphate decarboxylase (2004), Biochemistry, 43, 6438-6446.
Organisms: Escherichia coli
Protein: ulaD (P39304)
Reaction and mechanism: 3-dehydro-L-gulonate 6-phosphate + H+ = L-xylulose 5-phosphate + CO2 (formation and stabilization of an 1,2-enediolate anion intermediate, protonation of the intermediate involving residues Glu112, His136, and Arg139, active site structure-function relationship, overview)
Natural substrates and products: 3-dehydro-L-gulonate 6-phosphate + H+ -> L-xylulose 5-phosphate + CO2
Metals and ions: Mg2+ (dependent on)
Variants: E112Q (site-directed mutagenesis, crystal structure determination and analysis, the mutant enzyme shows altered reaction intermediate binding at the active site, reaction mechanism, and stereochemistry); E112Q/H136A (site-directed mutagenesis, crystal structure determination and analysis, the mutant enzyme shows altered reaction intermediate binding at the active site, reaction mechanism, and stereochemistry); H136A (site-directed mutagenesis, crystal structure determination and analysis, the mutant enzyme shows altered reaction intermediate binding at the active site, reaction mechanism, and stereochemistry); K64A (site-directed mutagenesis, crystal structure determination and analysis, the mutant enzyme shows altered reaction intermediate binding at the active site, reaction mechanism, and stereochemistry)
Crystal structure: purified recombinant mutant enzymes K64A, H136A, E112Q, and E112Q/H136A, in complex with reaction intermediate analogue L-threonohydroxamate 4-phosphate, 15 mg/ml protein in 50 mM HEPES, pH 7.5, 5 mM MgCl2, 100 mM NaCl, 0.01 ml protein solution mixed with equal volume of crystallization solution containing 16% monomethyl PEG 5000, 100 mM Bis-Tris propane, pH 7.0, 5 mM MgCl2, and 25 mM L-threonohydroxamate 4-phosphate, X-ray diffraction structure determination and analysis at 1.7, 1.9, 1.8, and 1.9 A resolution, respectively
Cloning: expression of mutant enzymes in strain BLR(DE3)recA-strain
Names used: 3-keto-L-gulonate 6-phosphate decarboxylase; KGPDC; the enzyme belongs to the orotidine 5'-monophosphate decarboxylase OMPDC suprafamily

Yew, W.S.; Akana, J.; Wise, E.L.; Rayment, I.; Gerlt, J.A. Evolution of enzymatic activities in the orotidine 5'-monophosphate decarboxylase suprafamily: enhancing the promiscuous D-arabino-hex-3-ulose 6-phosphate synthase reaction catalyzed by 3-keto-L-gulonate 6-phosphate decarboxylase (2005), Biochemistry, 44, 1807-1815.
Organisms: Escherichia coli K-12, Methylomonas aminofaciens
Natural substrates and products: 3-dehydro-L-gulonate 6-phosphate + H+ -> L-xylulose 5-phosphate + CO2 [Methylomonas aminofaciens]; 3-dehydro-L-gulonate 6-phosphate + H+ -> L-xylulose 5-phosphate + CO2 (step in the catabolic pathway of L-ascorbate utilization) [Escherichia coli K-12]
Substrates and products: 3-dehydro-L-gulonate 6-phosphate + H+ -> L-xylulose 5-phosphate + CO2 (stereochemistry) [Escherichia coli K-12]; the D-arabino-hex-3-ulose 6-phosphate synthase of Methylomonas aminofaciens also performs the 3-keto-L-gulonate 6-phosphate decarboxylase reaction with lower activity than for the preferred reaction catalyzing Mg2+-dependent aldol condensation between formaldehyde and D-ribulose 5-phosphate, proton exchange reaction rates, overview [Methylomonas aminofaciens]; the enzyme also performs the Methylomonas aminofaciens D-arabino-hex-3-ulose 6-phosphate synthase reaction with low activity catalyzing Mg2+-dependent aldol condensation between formaldehyde and D-ribulose 5-phosphate, while the Methylomonas aminofaciens enzyme also performs the 3-keto-L-gulonate 6-phosphate decarboxylase reaction, proton exchange reaction rates, overview [Escherichia coli K-12]
Metals and ions: Mg2+ (dependent on) [Escherichia coli K-12]
KM: 0.67 mM for 3-dehydro-L-gulonate 6-phosphate (pH 7.5, 25°C, recombinant wild-type enzyme) [Escherichia coli K-12]; 0.91 mM for 3-dehydro-L-gulonate 6-phosphate (pH 7.5, 25°C, recombinant mutant E112D/R139V/T169A) [Escherichia coli K-12]; 5.4 mM for 3-dehydro-L-gulonate 6-phosphate (pH 7.5, 25°C, recombinant enzyme) [Methylomonas aminofaciens]
kcat: 2.4 s-1 for 3-dehydro-L-gulonate 6-phosphate (pH 7.5, 25°C, recombinant mutant E112D/R139V/T169A) [Escherichia coli K-12]; 15 s-1 for 3-dehydro-L-gulonate 6-phosphate (pH 7.5, 25°C, recombinant enzyme) [Methylomonas aminofaciens]; 51 s-1 for 3-dehydro-L-gulonate 6-phosphate (pH 7.5, 25°C, recombinant wild-type enzyme) [Escherichia coli K-12]
Variants: E112D/R139V/T169A (site-directed mutagenesis, mutations alter the Escherichia coli residues to those of Methylomonas aminofaciens D-arabino-hex-3-ulose 6-phosphate synthase, a homologous enzyme, also altering the enzyme activity of the 3-keto-L-gulonate 6-phosphate decarboxylase performing th Mg2+-dependent aldol condensation between formaldehyde and D-ribulose 5-phosphate with highly increased activity compared to the wild-type enzyme) [Escherichia coli K-12]; E112D/R139V/T169A/R192A (site-directed mutagenesis, mutations alter the Escherichia coli residues to those of Methylomonas aminofaciens D-arabino-hex-3-ulose 6-phosphate synthase, a homologous enzyme, also altering the enzyme activity of the 3-keto-L-gulonate 6-phosphate decarboxylase performing th Mg2+-dependent aldol condensation between formaldehyde and D-ribulose 5-phosphate with highly increased activity compared to the wild-type enzyme) [Escherichia coli K-12]
Subunits: dimer ((beta/alpha)8-barrel enzyme) [Escherichia coli K-12]; (beta/alpha)8-barrel enzyme [Methylomonas aminofaciens]
pH optimum: 7.5 (assay at) [Escherichia coli K-12, Methylomonas aminofaciens]
Temperature optimum: 25 °C (assay at) [Escherichia coli K-12, Methylomonas aminofaciens]
Cloning: expression of N-terminally His10-tagged wild-type and mutant enzymes in enzyme-deficient strain BLR(DE3) [Escherichia coli K-12, Methylomonas aminofaciens]
Names used: 3-keto-L-gulonate 6-phosphate decarboxylase [Escherichia coli K-12, Methylomonas aminofaciens]; KGPDC [Escherichia coli K-12, Methylomonas aminofaciens]; the enzyme belongs to the orotidine 5'-monophosphate decarboxylase OMPDC suprafamily [Escherichia coli K-12, Methylomonas aminofaciens]

Wise, E.L.; Yew, W.S.; Akana, J.; Gerlt, J.A.; Rayment, I. Evolution of enzymatic activities in the orotidine 5'-monophosphate decarboxylase suprafamily: structural basis for catalytic promiscuity in wild-type and designed mutants of 3-keto-L-gulonate 6-phosphate decarboxylase (2005), Biochemistry, 44, 1816-1823.
Organisms: Escherichia coli K-12
Protein: ulaD (P39304)
Reaction and mechanism: 3-dehydro-L-gulonate 6-phosphate + H+ = L-xylulose 5-phosphate + CO2 (active site structure, substrate binding structure, structure-function relationship, overview)
Natural substrates and products: 3-dehydro-L-gulonate 6-phosphate + H+ -> L-xylulose 5-phosphate + CO2
Substrates and products: the enzyme also performs the Methylomonas aminofaciens D-arabino-hex-3-ulose 6-phosphate synthase reaction with low activity catalyzing Mg2+-dependent aldol condensation between formaldehyde and D-ribulose 5-phosphate, while the Methylomonas aminofaciens enzyme also performs the 3-keto-L-gulonate 6-phosphate decarboxylase reaction, overview
Variants: E112D/R139V (site-directed mutagenesis, mutations alter the Escherichia coli residues to those of Methylomonas aminofaciens D-arabino-hex-3-ulose 6-phosphate synthase, a homologous enzyme, also altering the enzyme activity of the 3-keto-L-gulonate 6-phosphate decarboxylase performing th Mg2+-dependent aldol condensation between formaldehyde and D-ribulose 5-phosphate with highly increased activity compared to the wild-type enzyme); E112D/R139V/T169A (site-directed mutagenesis, mutations alter the Escherichia coli residues to those of Methylomonas aminofaciens D-arabino-hex-3-ulose 6-phosphate synthase, a homologous enzyme, also altering the enzyme activity of the 3-keto-L-gulonate 6-phosphate decarboxylase performing th Mg2+-dependent aldol condensation between formaldehyde and D-ribulose 5-phosphate with highly increased activity compared to the wild-type enzyme); E112D/T169A (site-directed mutagenesis, mutations alter the Escherichia coli residues to those of Methylomonas aminofaciens D-arabino-hex-3-ulose 6-phosphate synthase, a homologous enzyme, also altering the enzyme activity of the 3-keto-L-gulonate 6-phosphate decarboxylase performing th Mg2+-dependent aldol condensation between formaldehyde and D-ribulose 5-phosphate with highly increased activity compared to the wild-type enzyme)
Crystal structure: purified recombinant wild-type and mutant enzymes E112D/R139V, E112D/T169A, and E112D/R139V/T169A, 15 mg/ml protein in 50 mM HEPES, pH 7.5, 5 mM MgCl2, 100 mM NaCl, micro-batch method, 0.01 ml protein solution mixed with equal volume of crystallization solution containing 16% monomethyl PEG 5000, 100 mM Bis-Tris propane, pH 7.0, 5 mM MgCl2, and 25 mM L-xylulose 5-phosphate or D-ribulose 5-phosphate, cryoprotection of crystals in 15% monomethylPEG 5000, 100 mM PIPES, pH 7.0, 15% ethylene glycol, 200 mM NaCl, and 50 mM L-threonohydroxamate 4-phosphate or 50 mM D-ribulose 5-phosphate, X-ray diffraction structure determination and analysis at 1.6-1.8 A resolution, molecular replacement
Cloning: expression of N-terminally His10-tagged wild-type and mutant enzymes in enzyme-deficient strain BLR(DE3)
Names used: 3-keto-L-gulonate 6-phosphate decarboxylase; KGPDC; the enzyme belongs to the orotidine 5'-monophosphate decarboxylase OMPDC suprafamily

Yew, W.S.; Gerlt, J.A. Utilization of L-ascorbate by Escherichia coli K-12: assignments of functions to products of the yjf-sga and yia-sgb operons (2002), J. Bacteriol., 184, 302-306.
Organisms: Escherichia coli K-12
Protein: gene ulaD or sgaH encoded in the yia-sga operon, and gene sgbH encoded in the yia-sgb operon
Natural substrates and products: 3-dehydro-L-gulonate 6-phosphate + H+ -> L-xylulose 5-phosphate + CO2 (SgaH/UlaD and SgbH); enzyme catalyzes one step in the L-ascorbate utilization pathway, L-ascorbate is converted to L-xylulose, overview
Substrates and products: enzymes SgaH/UlaD and SgbH are not active with 3-dehydro-L-gulonate
Metals and ions: Mg2+
kcat: 51 s-1 for 3-dehydro-L-gulonate 6-phosphate (SgaH, pH 7.5, 25°C); 64 s-1 for 3-dehydro-L-gulonate 6-phosphate (SgbH, pH 7.5, 25°C)
pH optimum: 7.5 (assay at)
Temperature optimum: 25 °C (assay at)
Cloning: gene sgbH, expression in strain BL21(DE3) as N-terminally His10-tagged protein
Purification: recombinant N-terminally His10-tagged SgbH from strain BL21(DE3) to homogeneity, the His-tag is removed by thrombin
Names used: 3-keto-L-gulonate 6-phosphate decarboxylase; SgaH; SgbH; UlaD

Akana, J.; Fedorov, A.A.; Fedorov, E.; Novak, W.R.; Babbitt, P.C.; Almo, S.C.; Gerlt, J.A. D-Ribulose 5-phosphate 3-epimerase: functional and structural relationships to members of the ribulose-phosphate binding (beta/alpha)8-barrel superfamily (2006), Biochemistry, 45, 2493-2503.
Organisms: Escherichia coli
Substrates and products: 3-dehydro-L-gulonate 6-phosphate + H+ -> L-xylulose 5-phosphate + CO2
Metals and ions: Mg2+
Subunits: dimer (x-ray crystallography)
Names used: 3-keto-L-gulonate 6-phosphate decarboxylase; KGPDC

Li, G.L.; Liu, X.; Nan, J.; Brostromer, E.; Li, L.F.; Su, X.D. Open-closed conformational change revealed by the crystal structures of 3-keto-L-gulonate 6-phosphate decarboxylase from Streptococcus mutans (2009), Biochem. Biophys. Res. Commun., 381, 429-433.
Organisms: Streptococcus mutans, Streptococcus mutans UA159
Metals and ions: Mg2+ (Mg2+ dependent decarboxylation) [Streptococcus mutans]
Subunits: homodimer (gel filtration) [Streptococcus mutans]
Crystal structure: at 289 K using the hanging-drop vapor-diffusion technique. Apoenzyme obtained in two different space groups P212121 (without Mg2+) and I422 (in complex with Mg2+) and in the absence and presence of the product analog D-ribulose 5-phosphate. An 8 A alphaB-helix movement and other structural rearrangements around the active site between the apostructures and product analog bound structure. Conformational flexibility around the active site for substrate/product binding. Especially the alphaB-helix (residues 144-149) and the side chains of the conserved Arg144 and Arg197 exhibit openclosed conformational changes between the apo-structure and complex structure with ligand bound at the active site [Streptococcus mutans]
Cloning: into pET-28a vector containing an N-terminal His6-tag and expressed in Escherichia coli strain BL21 (DE3) cells [Streptococcus mutans]
Purification: on Ni2+-chelating affinity column and by gel filtration [Streptococcus mutans]
Names used: 3-keto-L-gulonate 6-phosphate decarboxylase [Streptococcus mutans]; KGPDC [Streptococcus mutans]